Ortholog: epithelial membrane protein 2
KEGG ortholog K26256
Symbol: EMP2

## Pathways
- Focal adhesion (map04510)

## Diseases
- Nephrotic syndrome (H01657)

## Genes in model organisms
- Homo sapiens (human): EMP2
- Mus musculus (house mouse): Emp2
- Rattus norvegicus (rat): Emp2
- Danio rerio (zebrafish): emp2

## Cross-references
- GO: 0005178
- TC: 1.H.1.2.1

## References
- Taylor V and Suter U. Epithelial membrane protein-2 and epithelial membrane protein-3: two novel members of the peripheral myelin protein 22 gene family. Gene 175:115-20 (1996) PMID:8917086
